Reaction: hexan-1-ol (MNXM18358) + N,N-dimethyl-4-nitrosoaniline (MNXM2697) = 4-(hydroxylamino)-N,N-dimethylaniline (MNXM2616) + hexanal (MNXM8718)
Mass and charge balanced.
Compounds:
- hexan-1-ol (MNXM18358; chebi:87393), C6H14O, charge 0, SMILES CCCCCCO
- N,N-dimethyl-4-nitrosoaniline (MNXM2697; chebi:59990), C8H10N2O, charge 0, SMILES CN(C)C1=CC=C(N=O)C=C1
- 4-(hydroxylamino)-N,N-dimethylaniline (MNXM2616; chebi:59991), C8H12N2O, charge 0, SMILES CN(C)C1=CC=C(NO)C=C1
- hexanal (MNXM8718; chebi:88528), C6H12O, charge 0, SMILES CCCCCC=O

The same reaction in each source database:
- SABIO-RK: 1-Hexanol + N,N-Dimethyl-4-nitrosoaniline = Hexanal + 4-(Hydroxylamino)-N,N-dimethylaniline

Names: alcohol dehydrogenase (nicotinoprotein)
EC numbers: 1.1.99.36 (alcohol dehydrogenase (nicotinoprotein))
Source identifiers: SABIO-RK 14242
MetaNetX MNXR172132
